(R)-pantothenate biosynthesis in Pseudomonas savastanoi pv. phaseolicola (strain 1448A / Race 6) (Pseudomonas syringae pv. phaseolicola (strain 1448A / Race 6))

Class: Cofactor biosynthesis

Sub-pathway: (R)-pantoate from 3-methyl-2-oxobutanoate
Step 1 of 2: 3-methyl-2-oxobutanoate hydroxymethyltransferase, gene panB (PSPPH_0854), UniProt Q48N86, EC 2.1.2.11
  (6R)-5,10-methylene-5,6,7,8-tetrahydrofolate + 3-methyl-2-oxobutanoate + H2O = 2-dehydropantoate + (6S)-5,6,7,8-tetrahydrofolate [RHEA:11824]
  Cofactors: Mg(2+)
  Location: Cytoplasm
  Function: Catalyzes the reversible reaction in which hydroxymethyl group from 5,10-methylenetetrahydrofolate is transferred onto alpha-ketoisovalerate to form ketopantoate.
  Evidence for the pathway: by sequence model

Sub-pathway: (R)-pantothenate from (R)-pantoate and beta-alanine
Step 1 of 1: Pantothenate synthetase, gene panC (PSPPH_0853), UniProt Q48N87, EC 6.3.2.1
  (R)-pantoate + beta-alanine + ATP = (R)-pantothenate + AMP + diphosphate + H(+) [RHEA:10912]
  Location: Cytoplasm
  Function: Catalyzes the condensation of pantoate with beta-alanine in an ATP-dependent reaction via a pantoyl-adenylate intermediate.
  Evidence for the pathway: by sequence model
